NMU: innate immunity interactions
Curated in InnateDB. Organism: Homo sapiens.

NMU physically interacts with SNTA1 (physical interaction). peptide array, PMID 15123239; unspecified method, PMID 15123239